Complex: DNA polymerase epsilon
Species: Homo sapiens
Database: CORUM
Description: During genome replication, DNA polymerase epsilon works as the major leading-strand DNA polymerase (PMID:30503519).
Synonyms: DNA pol epsilon
Functions: DNA binding; nucleus; DNA replication; DNA repair; 3'-5' exonuclease activity; epsilon DNA polymerase complex; DNA polymerase activity; DNA replication proofreading
Disease: Somatic mutations in POLE gene are found in a wide variety of human malignancies (PMID:29559562). Furthermore, DNA polymerase epsilon deficiency due to mutations in the the catalytic subunit POLE causes IMAGe syndrome with variable immunodeficiency (PMID:30503519).
Drugs: Gemcitabine (dFdC) is a deoxycytidine analogue. Incorporation of dFdC by DNA polymerase alpha or DNA polymerase epsilon stops DNA synthesis (PMID:1718594). The nucleoside analog cytarabine (ara-C) inactivates DNA polymerases alpha, delta and epsilon (PMID:8269635).
Cell line: HeLa cells
Purification: anti bait coimmunoprecipitation
Reference: PMID 10801849

Subunits (4):
- POLE (DNA polymerase epsilon, catalytic subunit): DNA polymerase epsilon catalytic subunit A
- POLE2 (DNA polymerase epsilon 2, accessory subunit): DNA polymerase epsilon subunit 2
- POLE3 (DNA polymerase epsilon 3, accessory subunit): DNA polymerase epsilon subunit 3
- POLE4 (DNA polymerase epsilon 4, accessory subunit): DNA polymerase epsilon subunit 4
